Phosphatidylethanolamine biosynthesis in Syntrophotalea carbinolica (strain DSM 2380 / NBRC 103641 / GraBd1) (Pelobacter carbinolicus)

Class: Phospholipid metabolism

Sub-pathway: phosphatidylethanolamine from CDP-diacylglycerol
Step 2 of 2: Phosphatidylserine decarboxylase proenzyme, gene psd (Pcar_1908), UniProt Q3A3A8, EC 4.1.1.65
  a 1,2-diacyl-sn-glycero-3-phospho-L-serine + H(+) = a 1,2-diacyl-sn-glycero-3-phosphoethanolamine + CO2 [RHEA:20828]
  Cofactors: pyruvate
  Location: Cell membrane; Peripheral membrane protein
  Function: Catalyzes the formation of phosphatidylethanolamine (PtdEtn) from phosphatidylserine (PtdSer).
  Evidence for the pathway: by sequence model
